MNXR160720: Phosphatidyl inositol3-phosphate5-kinase(C18:0,C18:1)

Reaction: Phosphatidylinositol 3,4-bisphosphate(plasmodium,C18:0,C18:1) + ADP = 1-Phosphatidyl-1D-myo-inositol3-phosphate(plasmodium,C18:0,C18:1) + ATP
Not balanced or not checked.
Compounds:
- Phosphatidylinositol 3,4-bisphosphate(plasmodium,C18:0,C18:1) (MNXM1093627; biggM:pail34p_pf_18_0_18_1)
- ADP (MNXM40333; chebi:456216), C10H12N5O10P2, charge -3, SMILES NC1=NC=NC2=C1N=CN2[C@@H]1O[C@H](COP(=O)([O-])OP(=O)([O-])[O-])[C@@H](O)[C@H]1O
- 1-Phosphatidyl-1D-myo-inositol3-phosphate(plasmodium,C18:0,C18:1) (MNXM1093645; biggM:pail3p_pf_18_0_18_1)
- ATP (MNXM3; chebi:30616), C10H12N5O13P3, charge -4, SMILES NC1=NC=NC2=C1N=CN2[C@@H]1O[C@H](COP(=O)([O-])OP(=O)([O-])OP(=O)([O-])[O-])[C@@H](O)[C@H]1O

The same reaction in each source database:
- BiGG PI3P4K_18_0_18_1_EC_2_7_1_68 (Phosphatidyl inositol3-phosphate5-kinase(C18:0,C18:1)): ADP C10H12N5O10P2 + H+ + Phosphatidylinositol 3,4-bisphosphate(plasmodium,C18:0,C18:1) = ATP C10H12N5O13P3 + 1-Phosphatidyl-1D-myo-inositol3-phosphate(plasmodium,C18:0,C18:1)
